SIX1 (SIX homeobox 1)
Homo sapiens, CollecTRI

Content: signed transcription factor to target gene interactions collected from curated and text-mined resources

Activated targets (9):
- ATOH1 (atonal bHLH transcription factor 1): Pavlidis2021; PMID 22340499
- BMP4 (bone morphogenetic protein 4): GEREDB; PMID 12874121
- CCNA1 (cyclin A1): GEREDB; PMID 15123840
- CCND1 (cyclin D1): ExTRI, NTNU curated; PMID 23527134
- EZR (ezrin): ExTRI, SIGNOR; PMID 16488997
- FGF10 (fibroblast growth factor 10): GEREDB; PMID 12874121
- MYOG (myogenin): ExTRI, SIGNOR; PMID 20498275, 23079703, 9826681
- VEGFC (vascular endothelial growth factor C): TRRUST; PMID 22466647
- ZEB1 (zinc finger E-box binding homeobox 1): ExTRI, NTNU curated; PMID 23943797

Repressed targets (1):
- CDH1 (cadherin 1): ExTRI, TRRUST; PMID 22286765

Targets with no sign in the literature, counted as activated by default (9):
- EYA1 (EYA transcriptional coactivator and phosphatase 1): ExTRI; PMID 12783782, 20110314
- EYA2 (EYA transcriptional coactivator and phosphatase 2): ExTRI; PMID 21706047
- MYOD1 (myogenic differentiation 1): ExTRI; PMID 23840772
- PTH2R (parathyroid hormone 2 receptor): ExTRI; PMID 12559132
- SALL1 (spalt like transcription factor 1): ExTRI; PMID 12783782, 16670092
- SIX1 (SIX homeobox 1): ExTRI; PMID 16670092, 23954877
- SKI (SKI proto-oncogene): ExTRI; PMID 19008232
- TGFBR1 (transforming growth factor beta receptor 1): ExTRI; PMID 21056993
- TSHB (thyroid stimulating hormone subunit beta): ExTRI; PMID 21129973
